Text mining of the figure suggests these Homo sapiens genes: EGFL6, SCUBE2, IGFBP7, ROR2, DPYSL3, SEC24D, UCP2, FGF18, APOE, MMP11, CLIP3, PDGFRL, COL3A1, GDF15, SDC1, TWIST1, AEBP1, MMP13, WT1, EFNB2, TLR4, EGFR, ID1, TGFBR2, PF4, PPARG, AGTR1, FGFR4, GIT1, TBX3, TBX2, DLC1, MAP2K5, GPX3, NBEAL2, SRPX, WFS1, PIK3R1, ADRB2, GNA11

Caption: Gene networks that are activated in IPF lung fibroblasts were analyzed using ToppFun functional enrichment analysis and visualized using Cytoscape software platform. Orange colored circles represent genes that are upregulated in IPF lung fibroblasts and downregulated by esomeprazole while the purple-colored circles represent genes that are downregulated in IPF lung fibroblasts but upregulated by esomeprazole. The blue-colored squares represent enriched biological processes for the inversely correlated genes between control and esomeprazole treatment
Paper: Esomeprazole attenuates inflammatory and fibrotic response in lung cells through the MAPK/Nrf2/HO1 pathway. Afshin Ebrahimpour, et al. J Inflamm (Lond). 2021;18:17. PMC8136131, F10
Pathway figure: Esomeprazole attenuates inflammatory and fibrotic response in lung cells through the MAPK/Nrf2/HO1 pathway
